LINC02236 (Homo sapiens): relations recorded in Comparative Toxicogenomics Database

LINC02236 is affected by aflatoxin B1 [PMID 30157460].